One lipid class (a kind of alpha-N-acetyl-9-O-acetylneuraminosyl-(2->8)-N-acetyl-alpha-neuraminosyl-(2->8)-N-acetyl-alpha-neuraminosyl-(2->3)-beta-D-galactosyl-(1->4)-beta-D-glucosyl-(11')-ceramide(3-)), from SwissLipids.
SMILES: O([C@@H]1[C@H]([C@H](O[C@@H]2[C@H](O[C@@H](OC[C@@H]([C@@H](CCCCCCCCCCCCCCC)O)NC(=O)*)[C@@H]([C@H]2O)O)CO)O[C@@H]([C@@H]1O)CO)O)[C@]3(O[C@]([C@@H]([C@H](C3)O)NC(C)=O)([C@@H]([C@H](O[C@]4(O[C@]([C@@H]([C@H](C4)O)NC(C)=O)([C@@H]([C@@H](CO)O[C@]5(O[C@]([C@@H]([C@H](C5)O)NC(C)=O)([C@@H]([C@@H](COC(C)=O)O)O)[H])C(=O)[O-])O)[H])C(=O)[O-])CO)O)[H])C([O-])=O

The entry described above is Ganglioside Ac-O-9-GT3(d18:0).